Organism: Pseudomonas aeruginosa PAO1
Location: Cytoplasmic
General function: cofactor biosynthetic process, tetrahydrofolate biosynthetic process, tetrahydrobiopterin biosynthetic process
Specific function: GTP cyclohydrolase I activity

Protein: GTP cyclohydrolase I precursor (folE1, PA3438)